Metyrapone
Rattus norvegicus, Comparative Toxicogenomics Database, MeSH D008797

Metyrapone results in increased expression of mRNA:
- Cyp2b1, Cyp2b2 (PMID 16125621)

Metyrapone results in increased expression of:
- Pomc (PMID 638031)

Interactions in context:
- Metyrapone inhibits the reaction [Ozone results in increased expression of CCL2 mRNA] (PMID 27037194)
- Metyrapone inhibits the reaction [Ozone results in increased expression of CCL2 protein] (PMID 27037194)
- [[Air Pollutants results in increased abundance of Ozone] which co-treated with Metyrapone] results in increased expression of CEBPB mRNA (PMID 37088303)
- Metyrapone inhibits the reaction [Ozone results in increased expression of CXCL1 protein] (PMID 27037194)
- Metyrapone inhibits the reaction [CYP2B1 results in increased susceptibility to Cyclophosphamide] (PMID 7834628)
- Metyrapone inhibits the reaction [CYP2B1 results in increased susceptibility to Ifosfamide] (PMID 7834628)
- [[Air Pollutants results in increased abundance of Ozone] which co-treated with Metyrapone] results in increased expression of FOS mRNA (PMID 37088303)
- Metyrapone inhibits the reaction [Ozone results in increased expression of HIF3A mRNA] (PMID 27037194)
- [[Air Pollutants results in increased abundance of Ozone] which co-treated with Metyrapone] results in increased expression of HK2 mRNA (PMID 37088303)
- Metyrapone inhibits the reaction [Ozone results in increased expression of HMOX1 mRNA] (PMID 27037194)
- [[Air Pollutants results in increased abundance of Ozone] which co-treated with Metyrapone] results in increased expression of IGFBP1 mRNA (PMID 37088303)
- Metyrapone inhibits the reaction [Ozone results in increased expression of IL10 protein] (PMID 27037194)
- Metyrapone inhibits the reaction [Ozone results in increased expression of IL17A protein] (PMID 27037194)
- Metyrapone inhibits the reaction [Ozone results in increased expression of IL6 mRNA] (PMID 27037194)
- Metyrapone inhibits the reaction [Ozone results in increased expression of IL6 protein] (PMID 27037194)
- [[Air Pollutants results in increased abundance of Ozone] which co-treated with Metyrapone] results in increased phosphorylation of IRS1 protein (PMID 37088303)
- [[Air Pollutants results in increased abundance of Ozone] which co-treated with Metyrapone] affects the expression of JUN mRNA (PMID 37088303)
- [[Air Pollutants results in increased abundance of Ozone] which co-treated with Metyrapone] results in increased expression of KRAS mRNA (PMID 37088303)
- [[Air Pollutants results in increased abundance of Ozone] which co-treated with Metyrapone] results in increased expression of LEP mRNA (PMID 37088303)
- Metyrapone inhibits the reaction [[Air Pollutants results in increased abundance of Ozone] which results in increased expression of MT1 mRNA] (PMID 31520820)
- Metyrapone inhibits the reaction [Ozone results in increased expression of MT1 mRNA] (PMID 27037194)
- [[Air Pollutants results in increased abundance of Ozone] which co-treated with Metyrapone] results in decreased expression of PCK2 mRNA (PMID 37088303)
- [[Air Pollutants results in increased abundance of Ozone] which co-treated with Metyrapone] results in increased expression of PGK1 mRNA (PMID 37088303)
- [[Air Pollutants results in increased abundance of Ozone] which co-treated with Metyrapone] results in increased expression of SERPINE1 mRNA (PMID 37088303)
- Metyrapone inhibits the reaction [[Air Pollutants results in increased abundance of Ozone] which results in increased expression of SGK1 mRNA] (PMID 31520820)
- [[Air Pollutants results in increased abundance of Ozone] which co-treated with Metyrapone] results in increased expression of SHC1 mRNA (PMID 37088303)
- Metyrapone inhibits the reaction [Ozone results in increased expression of TNF mRNA] (PMID 27037194)
- Metyrapone inhibits the reaction [[Air Pollutants results in increased abundance of Ozone] which results in increased expression of TSC22D3 mRNA] (PMID 31520820)
- Metyrapone inhibits the reaction [Ozone results in increased expression of TSC22D3 mRNA] (PMID 27037194)
- [[Air Pollutants results in increased abundance of Ozone] which co-treated with Metyrapone] results in increased expression of VEGFA mRNA (PMID 37088303)

Effects on cell and tissue processes:
- Metyrapone inhibits the reaction [4-fluoromethamphetamine results in decreased cellular metabolic process], in Hepatocytes, Cells, Cultured (PMID 34655687)
- Metyrapone inhibits the reaction [[Ozone results in increased abundance of Corticosterone] which results in increased cytokine production involved in inflammatory response], in Lung (PMID 27037194)
- Metyrapone inhibits the reaction [[Ozone results in increased abundance of Corticosterone] which results in increased cytokine production involved in inflammatory response], in Plasma (PMID 27037194)
- Metyrapone inhibits the reaction [4-(N-methyl-N-nitrosamino)-1-(3-pyridyl)-1-butanone results in increased DNA methylation], in Lung (PMID 1893372)
- Metyrapone inhibits the reaction [4-(N-methyl-N-nitrosamino)-1-(3-pyridyl)-1-butanone results in increased DNA methylation], in Nose (PMID 1893372)
- Metyrapone promotes the reaction [Dinoprostone inhibits the reaction [Glucagon results in increased glycogen catabolic process]], in Hepatocytes (PMID 3162676)
- Metyrapone inhibits the reaction [3,5-dichloroaniline results in decreased membrane organization], in Kidney Cortex, Cells, Cultured (PMID 26808022)
- Metyrapone inhibits the reaction [NADP results in increased oxidative demethylation], in Liver, Microsomes (PMID 8498088)
- Metyrapone inhibits the reaction [[NADP results in increased oxidative demethylation] which results in decreased methylation of tangeretin], in Liver, Microsomes (PMID 8498088)
- Metyrapone inhibits the reaction [[NADP results in increased oxidative demethylation] which results in increased chemical synthesis of Formaldehyde], in Liver, Microsomes (PMID 8498088)
- Metyrapone inhibits the reaction [9-methoxy-N(2)-methylellipticinium results in increased positive regulation of cell death], in Brain (PMID 9215992)
- Metyrapone results in decreased xenobiotic catabolic process, in Liver, Microsomes (PMID 7483660)
- [Metyrapone results in decreased xenobiotic catabolic process] which results in decreased metabolism of hydrazine, in Liver, Microsomes (PMID 7483660)
